Organism: Homo sapiens
Specific function: High affinity uptake of sulfate. Accepts oxalate, but not succinate as a cosubstrate.

Gene Ontology
Biological process: sulfate transport
Cellular component: plasma membrane; integral to membrane
Molecular function: secondary active sulfate transmembrane transporter activity; chloride transmembrane transporter activity; oxalate transmembrane transporter activity; sulfate transmembrane transporter activity

Protein: Sulfate anion transporter 1 (gene SLC26A1, UniProt Q9H2B4, HMDBP11931, locus 4p16.3); also called SAT-1, Solute carrier family 26 member 1